MNXR117429: GDP-glucosamine N-acetyltransferase

Reaction: acetyl-CoA (MNXM1104266) + GDP-D-glucosamine (MNXM11652) = GDP-N-acetyl-D-glucosamine (MNXM11656) + H(+) (MNXM1) + CoA (MNXM727276)
Mass and charge balanced.
EC numbers: 2.3.1

The same reaction in each source database:
- MetaCyc RXN-12232: GDP-D-glucosamine + acetyl-CoA => H+ + GDP-N-acetyl-D-glucosamine + coenzyme A
- ModelSEED rxn22642 (GDP-glucosamine N-acetyltransferase; RXN-12232.c): Acetyl-CoA + GDP-D-glucosamine = CoA + H+ + GDP-N-acetyl-D-glucosamine
